Curated chemical-gene interactions, Comparative Toxicogenomics Database
Organism: Homo sapiens

Interactions in context:
- the compound binds to and results in increased activity of ESR1 protein (PMID 27633901)
- the compound binds to and results in increased activity of PPARG protein (PMID 27633901)

Compound: methyl oleate (MeSH C005576)
